# small nucleolar RNA SNORA36
KEGG ortholog K26338
Symbol: SNORA36, ACA36

[Genes in model organisms]
* Homo sapiens (human): SNORA36C, 124901195, 124902572, 124906143, SNORA36A, SNORA36B
* Mus musculus (house mouse): Gm25635, Gm25410, Gm26225, Gm22247, Gm26175
* Rattus norvegicus (rat): 120094887, 120095732, 120096387, 120096783, 120099066, 120099452, 120100354, 120100355, 120100357, 120102008, 120102630, 120102631
